CD33: pathway-derived functional interactions
Reactome functional interaction network. Organism: Homo sapiens.

- CD33 is acted on by [expression control] SP1, SPI1.